Target: integrin linked kinase
Class: enzyme
Family: ILK subfamily
Genes: human ILK; mouse Ilk; rat Ilk

Ligands:
1. compound 22 [PMID: 21823616] (inhibitor, inhibition; pIC50 6.2; human; PMID 21823616)